Pathway figure: Neuroligin-3: A Circuit-Specific Synapse Organizer That Shapes Normal Function and Autism Spectrum Disorder-Associated Dysfunction
Paper: Neuroligin-3: A Circuit-Specific Synapse Organizer That Shapes Normal Function and Autism Spectrum Disorder-Associated Dysfunction. Motokazu Uchigashima, et al. Front Mol Neurosci. 2021;14:749164. PMC8526735, F3
Text mining of the figure suggests these Homo sapiens genes: SMC3

Caption: Schematic diagram of the circuit-specific Nlgn3 functions in the mesolimbic pathway. (A) Cell type-specific expression of Nlgn3 in the nucleus accumbens. D1 receptor+ medium spiny neurons (D1-MSN, left) in the nucleus accumbens express higher levels of Nlgn3 than D2-MSNs (right) and regulate motor learning. (B) Nlgn3 function in the VTA. Nlgn3 expressed in DA neurons regulates cap-dependent translational machinery important for oxytocin (OXY) signaling (upper) () and activity-dependent GluR2-lacking AMPA receptor trafficking (lower) (). GABAAR: GABAA receptor.
